Possible Homo sapiens genes, matched automatically to the figure's text: DAP

Caption: Biochemical pathways involved in the synthesis of lysine and TβL. In lysine biosynthesis, the first committed step is the DapA-catalyzed condensation of aspartic acid semialdehyde with pyruvate to form DHDPA. DHDPA is then reduced to THDPA, a reaction catalyzed by DapB. Tabtoxin biosynthesis is thought to diverge from the lysine biosynthetic pathway after THDPA synthesis and before DAP formation (vertical arrow). TabB is related to DapD, a gene encoding THDPA succinyl-CoA succinyltransferase. TabB is thought to function as an acetyltransferase that converts an unknown compound (xTHDPA) to an acetyl derivative, which is further metabolized to TβL.
Paper: Pseudomonas syringae Phytotoxins: Mode of Action,  Regulation, and Biosynthesis by Peptide and Polyketide Synthetases. Carol L. Bender, et al. Microbiol Mol Biol Rev. 1999 Jun;63(2):266-292. PMC98966, FIG. 12
Pathway figure: Biochemical pathways involved in the synthesis of lysine and TBL
